Type: protein
Organism: Homo sapiens

Targets:
- [this protein] up-regulates Apoptosis (phenotype) (indirect). PMID 30403180
- [this protein] down-regulates Proliferation (phenotype) (indirect). PMID 30403180
- [this protein] increases the expression of TNF by transcriptional regulation (indirect). PMID 30403180
- [this protein] represses the expression of BCL2 by transcriptional regulation (indirect). PMID 30403180
- [this protein] represses the expression of CASP3 by transcriptional regulation (indirect). PMID 30403180

Regulator: RBM10
Identifier: P98175
Protein name: RNA-binding protein 10